MNXR160371: Protochlorophyllide excitation (650nm photon)

Reaction: Excited protochlorophyllide (MNXM1093824) [side 1] = Photon (640nm-660nm) (MNXM1093992) [side 2] + Protochlorophyllide (MNXM738918) [side 1]
Not balanced or not checked. Transport between compartments.

The same reaction in each source database:
- BiGG PCHLDA650 (Protochlorophyllide excitation (650nm photon)): Excited protochlorophyllide [cytosol] = Protochlorophyllide [cytosol] + Photon (640nm-660nm) [extracellular]
